BMAL1: pathway-derived functional interactions
Reactome functional interaction network. Organism: Homo sapiens.

- BMAL1 acts on [activation, same complex] CIPC.
- BMAL1 acts on [activation, shared input] BHLHE40.
- BMAL1 acts on [activation] CREM, SIK1.
- BMAL1 acts on and is acted on by [activation, catalysis, same complex, same reaction, shared input] CLOCK.
- BMAL1 acts on and is inhibited (-) by [activation, inhibition, same reaction] NR1D1.
- BMAL1 acts on and is inhibited (-) by [activation, inhibition] HDAC3, NCOR1.
- BMAL1 inhibits (-) [inhibition, same complex, same reaction, shared input] CREBBP.
- BMAL1 inhibits (-) [inhibition, same complex, shared input] KMT2A, NPAS2.
- BMAL1 inhibits (-) [inhibition] CREB1, CRTC1, RBM4.
- BMAL1 is acted on by [catalysis] CSNK2A1.
- BMAL1 is acted on by [expression control] FOS, SP1.
- BMAL1 is functionally linked, without direction, to [same complex, same reaction, shared input] CRY1, CRY2, PER1, PER2.
- BMAL1 is functionally linked, without direction, to [same complex, same reaction] DELEC1.
- BMAL1 is functionally linked, without direction, to [same complex, shared input] CSNK1D, CSNK1E, NPAS4, PER3.
- BMAL1 is functionally linked, without direction, to [same reaction] BMAL2, CARM1, CHD9, EP300, HELZ2, MED1, NCOA1, NCOA2, NCOA6, NRIP1, PPARA, PPARGC1A, RORA, RXRA, SMARCD3, TBL1X, TBL1XR1, TFEB, TGS1, TIMELESS.
- BMAL1 is inhibited by (-) [inhibition] CSNK2B.